Equation: UDP-N-acetyl-alpha-D-muramoyl-L-alanyl-gamma-D-glutamyl-meso-2,6-diaminopimeloyl-D-alanyl-D-alanine + di-trans,octa-cis-undecaprenyl phosphate = di-trans,octa-cis-undecaprenyl diphospho-N-acetyl-alpha-D-muramoyl-L-alanyl-D-glutamyl-meso-2,6-diaminopimeloyl-D-alanyl-D-alanine + UMP
Participants:
- UDP-N-acetyl-alpha-D-muramoyl-L-alanyl-gamma-D-glutamyl-meso-2,6-diaminopimeloyl-D-alanyl-D-alanine [UDP-N-acetylmuramoyl-L-alanyl-γ-D-glutamyl-meso-2,6-diaminopimeloyl-D-alanyl-D-alaninate(4−)]: CHEBI:61386; formula C41H61N9O28P2, charge -4; SMILES CC(=O)N[C@H]1[C@@H](OP(=O)([O-])OP(=O)([O-])OC[C@H]2O[C@@H](n3ccc(=O)[nH]c3=O)[C@H](O)[C@@H]2O)O[C@H](CO)[C@@H](O)[C@@H]1O[C@H](C)C(=O)N[C@@H](C)C(=O)N[C@H](CCC(=O)N[C@@H](CCC[C@@H]([NH3+])C(=O)[O-])C(=O)N[C@H](C)C(=O)N[C@H](C)C(=O)[O-])C(=O)[O-]
- di-trans,octa-cis-undecaprenyl phosphate [ditrans,polycis-undecaprenyl phosphate(2−)]: CHEBI:60392; formula C55H89O4P, charge -2; SMILES CC(C)=CCC/C(C)=C/CC/C(C)=C/CC/C(C)=C\CC/C(C)=C\CC/C(C)=C\CC/C(C)=C\CC/C(C)=C\CC/C(C)=C\CC/C(C)=C\CC/C(C)=C\COP(=O)([O-])[O-]
- di-trans,octa-cis-undecaprenyl diphospho-N-acetyl-alpha-D-muramoyl-L-alanyl-D-glutamyl-meso-2,6-diaminopimeloyl-D-alanyl-D-alanine [undecaprenyldiphospho-N-acetylmuramoyl-L-alanyl-D-γ-glutamyl-meso-2,6-diaminopimeloyl-D-alanyl-D-alanine(4−)]: CHEBI:61387; formula C87H139N7O23P2, charge -4; SMILES CC(=O)N[C@H]1[C@@H](OP(=O)([O-])OP(=O)([O-])OC/C=C(/C)CC/C=C(/C)CC/C=C(/C)CC/C=C(/C)CC/C=C(/C)CC/C=C(/C)CC/C=C(/C)CC/C=C(/C)CC/C=C(\C)CC/C=C(\C)CCC=C(C)C)O[C@H](CO)[C@@H](O)[C@@H]1O[C@H](C)C(=O)N[C@@H](C)C(=O)N[C@H](CCC(=O)N[C@@H](CCC[C@@H]([NH3+])C(=O)[O-])C(=O)N[C@H](C)C(=O)N[C@H](C)C(=O)[O-])C(=O)[O-]
- UMP [uridine 5'-monophosphate(2−)]: CHEBI:57865; formula C9H11N2O9P, charge -2; SMILES O=c1ccn([C@@H]2O[C@H](COP(=O)([O-])[O-])[C@@H](O)[C@H]2O)c(=O)[nH]1
Reaction SMILES (left to right): CC(=O)N[C@H]1[C@@H](OP(=O)([O-])OP(=O)([O-])OC[C@H]2O[C@@H](N3C=CC(=O)NC3=O)[C@H](O)[C@@H]2O)O[C@H](CO)[C@@H](O)[C@@H]1O[C@H](C)C(=O)N[C@@H](C)C(=O)N[C@H](CCC(=O)N[C@@H](CCC[C@@H]([NH3+])C(=O)[O-])C(=O)N[C@H](C)C(=O)N[C@H](C)C(=O)[O-])C(=O)[O-].CC(C)=CCC/C(C)=C/CC/C(C)=C/CC/C(C)=C\CC/C(C)=C\CC/C(C)=C\CC/C(C)=C\CC/C(C)=C\CC/C(C)=C\CC/C(C)=C\CC/C(C)=C\COP(=O)([O-])[O-]>>CC(=O)N[C@H]1[C@@H](OP(=O)([O-])OP(=O)([O-])OC/C=C(/C)CC/C=C(/C)CC/C=C(/C)CC/C=C(/C)CC/C=C(/C)CC/C=C(/C)CC/C=C(/C)CC/C=C(/C)CC/C=C(\C)CC/C=C(\C)CCC=C(C)C)O[C@H](CO)[C@@H](O)[C@@H]1O[C@H](C)C(=O)N[C@@H](C)C(=O)N[C@H](CCC(=O)N[C@@H](CCC[C@@H]([NH3+])C(=O)[O-])C(=O)N[C@H](C)C(=O)N[C@H](C)C(=O)[O-])C(=O)[O-].O=C1C=CN([C@@H]2O[C@H](COP(=O)([O-])[O-])[C@@H](O)[C@H]2O)C(=O)N1
Status: approved, chemically balanced.

Enzymes curated in Swiss-Prot (636 proteins, 636 organisms):
- Aquifex aeolicus (strain VF5): mraY (O66465; experimental; PMID:23990562, PMID:27088606, PMID:29459785)
- Acaryochloris marina (strain MBIC 11017): mraY (B0BZI7; by sequence model)
- Acetivibrio thermocellus (strain ATCC 27405 / DSM 1237 / JCM 9322 / NBRC 103400 / NCIMB 10682 / NRRL B-4536 / VPI 7372) (Clostridium thermocellum): mraY (A3DE29; by sequence model)
- Acidiphilium cryptum (strain JF-5): mraY (A5FUK7; by sequence model)
- Acidithiobacillus ferrooxidans (strain ATCC 23270 / DSM 14882 / CIP 104768 / NCIMB 8455) (Ferrobacillus ferrooxidans (strain ATCC 23270)): mraY (B7J3V5; by sequence model)
- Acidithiobacillus ferrooxidans (strain ATCC 53993 / BNL-5-31) (Leptospirillum ferrooxidans (ATCC 53993)): mraY (B5ELC6; by sequence model)
- Acidobacterium capsulatum (strain ATCC 51196 / DSM 11244 / BCRC 80197 / JCM 7670 / NBRC 15755 / NCIMB 13165 / 161): mraY (C1F461; by sequence model)
- Acidothermus cellulolyticus (strain ATCC 43068 / DSM 8971 / 11B): mraY (A0LTM0; by sequence model)
- Acidovorax ebreus (strain TPSY) (Diaphorobacter sp. (strain TPSY)): mraY (B9MFR5; by sequence model)
- Acidovorax sp. (strain JS42): mraY (A1WC09; by sequence model)
- Acinetobacter baumannii (strain AB0057): mraY (B7IAW6; by sequence model)
- Acinetobacter baumannii (strain ACICU): mraY (B2I0K2; by sequence model)
- Acinetobacter baumannii (strain AYE): mraY (B0V8P2; by sequence model)
- Acinetobacter baumannii (strain SDF): mraY (B0VPG4; by sequence model)
- Acinetobacter baylyi (strain ATCC 33305 / BD413 / ADP1): mraY (Q6F7D6; by sequence model)
- Actinobacillus pleuropneumoniae serotype 3 (strain JL03): mraY (B0BRH4; by sequence model)
- Actinobacillus pleuropneumoniae serotype 5b (strain L20): mraY (A3MY87; by sequence model)
- Actinobacillus pleuropneumoniae serotype 7 (strain AP76): mraY (B3GZK5; by sequence model)
- Actinobacillus succinogenes (strain ATCC 55618 / DSM 22257 / CCUG 43843 / 130Z): mraY (A6VQN6; by sequence model)
- Afipia carboxidovorans (strain ATCC 49405 / DSM 1227 / KCTC 32145 / OM5) (Oligotropha carboxidovorans): mraY (B6JCF5; by sequence model)
- Agrobacterium fabrum (strain C58 / ATCC 33970) (Agrobacterium tumefaciens (strain C58)): mraY (Q8UDM5; by sequence model)
- Albidiferax ferrireducens (strain ATCC BAA-621 / DSM 15236 / T118) (Rhodoferax ferrireducens): mraY (Q21SW6; by sequence model)
- Alcanivorax borkumensis (strain ATCC 700651 / DSM 11573 / NCIMB 13689 / SK2): mraY (Q0VS05; by sequence model)
- Aliarcobacter butzleri (strain RM4018) (Arcobacter butzleri): mraY (A8EW04; by sequence model)
- Aliivibrio fischeri (strain ATCC 700601 / ES114) (Vibrio fischeri): mraY (Q5E2P7; by sequence model)
- Aliivibrio fischeri (strain MJ11) (Vibrio fischeri): mraY (B5FB38; by sequence model)
- Aliivibrio salmonicida (strain LFI1238) (Vibrio salmonicida (strain LFI1238)): mraY (B6ELH8; by sequence model)
- Alkalilimnicola ehrlichii (strain ATCC BAA-1101 / DSM 17681 / MLHE-1): mraY (Q0A6J9; by sequence model)
- Alkaliphilus metalliredigens (strain QYMF): mraY (A6TS64; by sequence model)
- Alkaliphilus oremlandii (strain OhILAs) (Clostridium oremlandii (strain OhILAs)): mraY (A8MH33; by sequence model)
- Alteromonas mediterranea (strain DSM 17117 / CIP 110805 / LMG 28347 / Deep ecotype): mraY (B4RWY2; by sequence model)
- Amoebophilus asiaticus (strain 5a2): mraY (B3ER47; by sequence model)
- Anaeromyxobacter dehalogenans (strain 2CP-C): mraY (Q2IG26; by sequence model)
- Anaeromyxobacter dehalogenans (strain ATCC BAA-258 / DSM 21875 / 2CP-1): mraY (B8J8E5; by sequence model)
- Anaeromyxobacter sp. (strain Fw109-5): mraY (A7HH64; by sequence model)
- Anaeromyxobacter sp. (strain K): mraY (B4UER8; by sequence model)
- Anaplasma marginale (strain Florida): mraY (B9KH29; by sequence model)
- Anaplasma marginale (strain St. Maries): mraY (Q5P9K3; by sequence model)
- Anoxybacillus flavithermus (strain DSM 21510 / WK1): mraY (B7GGI5; by sequence model)
- Aromatoleum aromaticum (strain DSM 19018 / LMG 30748 / EbN1) (Azoarcus sp. (strain EbN1)): mraY (Q5P6Z3; by sequence model)
- Arthrobacter sp. (strain FB24): mraY (A0JV91; by sequence model)
- Azoarcus olearius: mraY (A1K3U3; by sequence model)
- Azobacteroides pseudotrichonymphae genomovar. CFP2: mraY (B6YS29; by sequence model)
- Azorhizobium caulinodans (strain ATCC 43989 / DSM 5975 / JCM 20966 / LMG 6465 / NBRC 14845 / NCIMB 13405 / ORS 571): mraY (A8HZ57; by sequence model)
- Azotobacter vinelandii (strain DJ / ATCC BAA-1303): mraY (C1DQ96; by sequence model)
- Bacillus anthracis: mraY (Q81WC8; by sequence model)
- Bacillus anthracis (strain A0248): mraY (C3P683; by sequence model)
- Bacillus anthracis (strain CDC 684 / NRRL 3495): mraY (C3L712; by sequence model)
- Bacillus cereus (strain 03BB102): mraY (C1EPS7; by sequence model)
- Bacillus cereus (strain AH187): mraY (B7HM34; by sequence model)
- Bacillus cereus (strain AH820): mraY (B7JK01; by sequence model)
- Bacillus cereus (strain ATCC 10987 / NRS 248): mraY (Q732F5; by sequence model)
- Bacillus cereus (strain ATCC 14579 / DSM 31 / CCUG 7414 / JCM 2152 / NBRC 15305 / NCIMB 9373 / NCTC 2599 / NRRL B-3711): mraY (Q819Q1; by sequence model)
- Bacillus cereus (strain B4264): mraY (B7H6P9; by sequence model)
- Bacillus cereus (strain G9842): mraY (B7IUS3; by sequence model)
- Bacillus cereus (strain Q1): mraY (B9IVZ0; by sequence model)
- Bacillus cereus (strain ZK / E33L): mraY (Q636B3; by sequence model)
- Bacillus cytotoxicus (strain DSM 22905 / CIP 110041 / 391-98 / NVH 391-98): mraY (A7GRN9; by sequence model)
- Bacillus licheniformis (strain ATCC 14580 / DSM 13 / JCM 2505 / CCUG 7422 / NBRC 12200 / NCIMB 9375 / NCTC 10341 / NRRL NRS-1264 / Gibson 46): mraY (Q65JY3; by sequence model)
- Bacillus mycoides (strain KBAB4) (Bacillus weihenstephanensis): mraY (A9VU75; by sequence model)
- Bacillus pumilus (strain SAFR-032): mraY (A8FCX8; by sequence model)
- Bacillus subtilis (strain 168): mraY (Q03521; by sequence model)
- Bacillus thuringiensis (strain Al Hakam): mraY (A0RHT4; by sequence model)
- Bacillus thuringiensis subsp. konkukian (strain 97-27): mraY (Q6HEQ1; by sequence model)
- Bacillus velezensis (strain DSM 23117 / BGSC 10A6 / LMG 26770 / FZB42) (Bacillus amyloliquefaciens subsp. plantarum): mraY (A7Z4E2; by sequence model)
- Bacteroides fragilis (strain ATCC 25285 / DSM 2151 / CCUG 4856 / JCM 11019 / LMG 10263 / NCTC 9343 / Onslow / VPI 2553 / EN-2): mraY (Q5LIJ4; by sequence model)
- Bacteroides fragilis (strain YCH46): mraY (Q64ZL8; by sequence model)
- Bacteroides thetaiotaomicron (strain ATCC 29148 / DSM 2079 / JCM 5827 / CCUG 10774 / NCTC 10582 / VPI-5482 / E50): mraY (Q8A255; by sequence model)
- Bartonella bacilliformis (strain ATCC 35685 / KC583 / Herrer 020/F12,63): mraY (A1UTC8; by sequence model)
- Bartonella henselae (strain ATCC 49882 / DSM 28221 / CCUG 30454 / Houston 1) (Rochalimaea henselae): mraY (Q6G2Q2; by sequence model)
- Bartonella quintana (strain Toulouse) (Rochalimaea quintana): mraY (Q6G121; by sequence model)
- Bartonella tribocorum (strain DSM 28219 / CCUG 45778 / CIP 105476 / IBS 506): mraY (A9IWA8; by sequence model)
- Bdellovibrio bacteriovorus (strain ATCC 15356 / DSM 50701 / NCIMB 9529 / HD100): mraY (Q6MIF7; by sequence model)
- Beijerinckia indica subsp. indica (strain ATCC 9039 / DSM 1715 / NCIMB 8712): mraY (B2IGF7; by sequence model)
- Beutenbergia cavernae (strain ATCC BAA-8 / DSM 12333 / CCUG 43141 / JCM 11478 / NBRC 16432 / NCIMB 13614 / HKI 0122): mraY (C5BW62; by sequence model)
- Bifidobacterium adolescentis (strain ATCC 15703 / DSM 20083 / NCTC 11814 / E194a): mraY (A1A2F2; by sequence model)
- Bifidobacterium animalis subsp. lactis (strain AD011): mraY (B8DSU2; by sequence model)
- Bifidobacterium longum (strain DJO10A): mraY (B3DQM8; by sequence model)
- Bifidobacterium longum (strain NCC 2705): mraY (Q8G4Q7; by sequence model)
- Blochmanniella floridana: mraY (Q7VQJ0; by sequence model)
- Blochmanniella pennsylvanica (strain BPEN): mraY (Q493Q4; by sequence model)
- Bordetella bronchiseptica (strain ATCC BAA-588 / NCTC 13252 / RB50) (Alcaligenes bronchisepticus): mraY (Q7WFR9; by sequence model)
- Bordetella parapertussis (strain 12822 / ATCC BAA-587 / NCTC 13253): mraY (Q7W4B1; by sequence model)
- Bordetella pertussis (strain Tohama I / ATCC BAA-589 / NCTC 13251): mraY (Q7VUQ0; by sequence model)
- Bordetella petrii (strain ATCC BAA-461 / DSM 12804 / CCUG 43448 / CIP 107267 / Se-1111R): mraY (A9I4U2; by sequence model)
- Borrelia duttonii (strain Ly): mraY (B5RLC9; by sequence model)
- Borrelia garinii subsp. bavariensis (strain ATCC BAA-2496 / DSM 23469 / PBi) (Borreliella bavariensis): mraY (Q661W1; by sequence model)
- Borrelia hermsii (strain HS1 / DAH): mraY (B2S014; by sequence model)
- Borrelia recurrentis (strain A1): mraY (B5RRC2; by sequence model)
- Borrelia turicatae (strain 91E135): mraY (A1QZ99; by sequence model)
- Borreliella afzelii (strain PKo) (Borrelia afzelii): mraY (Q0SNK7; by sequence model)
- Borreliella burgdorferi (strain ATCC 35210 / DSM 4680 / CIP 102532 / B31) (Borrelia burgdorferi): mraY (Q44776; by sequence model)
- Borreliella burgdorferi (strain ZS7) (Borrelia burgdorferi): mraY (B7J1N1; by sequence model)
- Brachyspira hyodysenteriae (strain ATCC 49526 / WA1): mraY (C0R1X0; by sequence model)
- Bradyrhizobium diazoefficiens (strain JCM 10833 / BCRC 13528 / IAM 13628 / NBRC 14792 / USDA 110): mraY (Q89FU4; by sequence model)
- Bradyrhizobium sp. (strain BTAi1 / ATCC BAA-1182): mraY (A5EPK7; by sequence model)
- Bradyrhizobium sp. (strain ORS 278): mraY (A4YZK6; by sequence model)
- Brucella abortus (strain 2308): mraY (Q2YM68; by sequence model)
- Brucella abortus (strain S19): mraY (B2S6Q7; by sequence model)
- Brucella abortus biovar 1 (strain 9-941): mraY (Q57C75; by sequence model)
- Brucella anthropi (strain ATCC 49188 / DSM 6882 / CCUG 24695 / JCM 21032 / LMG 3331 / NBRC 15819 / NCTC 12168 / Alc 37) (Ochrobactrum anthropi): mraY (A6WZQ3; by sequence model)
- Brucella canis (strain ATCC 23365 / NCTC 10854 / RM-666): mraY (A9M693; by sequence model)
- Brucella melitensis biotype 1 (strain ATCC 23456 / CCUG 17765 / NCTC 10094 / 16M): mraY (P64255; by sequence model)
- Brucella melitensis biotype 2 (strain ATCC 23457): mraY (C0RE73; by sequence model)
- Brucella ovis (strain ATCC 25840 / 63/290 / NCTC 10512): mraY (A5VRI0; by sequence model)
- Brucella suis (strain ATCC 23445 / NCTC 10510): mraY (B0CHM3; by sequence model)
- Brucella suis biovar 1 (strain 1330): mraY (P64256; by sequence model)
- Buchnera aphidicola subsp. Acyrthosiphon pisum (strain 5A): mraY (B8D917; by sequence model)
- Buchnera aphidicola subsp. Acyrthosiphon pisum (strain APS) (Acyrthosiphon pisum symbiotic bacterium): mraY (P57314; by sequence model)
- Buchnera aphidicola subsp. Acyrthosiphon pisum (strain Tuc7): mraY (B8D7C2; by sequence model)
- Buchnera aphidicola subsp. Baizongia pistaciae (strain Bp): mraY (P59436; by sequence model)
- Burkholderia ambifaria (strain ATCC BAA-244 / DSM 16087 / CCUG 44356 / LMG 19182 / AMMD) (Burkholderia cepacia (strain AMMD)): mraY (Q0BIK4; by sequence model)
- Burkholderia ambifaria (strain MC40-6): mraY (B1YSS1; by sequence model)
- Burkholderia cenocepacia (strain ATCC BAA-245 / DSM 16553 / LMG 16656 / NCTC 13227 / J2315 / CF5610) (Burkholderia cepacia (strain J2315)): mraY (B4E6J5; by sequence model)
- Burkholderia cenocepacia (strain HI2424): mraY (A0K483; by sequence model)
- Burkholderia lata (strain ATCC 17760 / DSM 23089 / LMG 22485 / NCIMB 9086 / R18194 / 383): mraY (Q39JX3; by sequence model)
- Burkholderia mallei (strain ATCC 23344): mraY (Q62GS4; by sequence model)
- Burkholderia mallei (strain NCTC 10229): mraY (A2S5U8; by sequence model)
- Burkholderia mallei (strain NCTC 10247): mraY (A3MR60; by sequence model)
- Burkholderia mallei (strain SAVP1): mraY (A1V0S1; by sequence model)
- Burkholderia multivorans (strain ATCC 17616 / 249): mraY (A9AJ19; by sequence model)
- Burkholderia orbicola (strain AU 1054): mraY (Q1BZG6; by sequence model)
- Burkholderia orbicola (strain MC0-3): mraY (B1JV75; by sequence model)
- Burkholderia pseudomallei (strain 1106a): mraY (A3NZL8; by sequence model)
- Burkholderia pseudomallei (strain 1710b): mraY (Q3JND5; by sequence model)
- Burkholderia pseudomallei (strain 668): mraY (A3NDW7; by sequence model)
- Burkholderia pseudomallei (strain K96243): mraY (Q63QJ4; by sequence model)
- Burkholderia thailandensis (strain ATCC 700388 / DSM 13276 / CCUG 48851 / CIP 106301 / E264): mraY (Q2SZI6; by sequence model)
- Burkholderia vietnamiensis (strain G4 / LMG 22486) (Burkholderia cepacia (strain R1808)): mraY (A4JB91; by sequence model)
- Caldanaerobacter subterraneus subsp. tengcongensis (strain DSM 15242 / JCM 11007 / NBRC 100824 / MB4) (Thermoanaerobacter tengcongensis): mraY (Q8R9G3; by sequence model)
- Caldicellulosiruptor bescii (strain ATCC BAA-1888 / DSM 6725 / KCTC 15123 / Z-1320) (Anaerocellum thermophilum): mraY (B9MQ98; by sequence model)
- Caldicellulosiruptor saccharolyticus (strain ATCC 43494 / DSM 8903 / Tp8T 6331): mraY (A4XI01; by sequence model)
- Campylobacter concisus (strain 13826): mraY (A8Z6N6; by sequence model)
- Campylobacter curvus (strain 525.92): mraY (A7GWQ7; by sequence model)
- Campylobacter fetus subsp. fetus (strain 82-40): mraY (A0RQL9; by sequence model)
- Campylobacter hominis (strain ATCC BAA-381 / DSM 21671 / CCUG 45161 / LMG 19568 / NCTC 13146 / CH001A): mraY (A7I3M7; by sequence model)
- Campylobacter jejuni (strain RM1221): mraY (Q5HW33; by sequence model)
- Campylobacter jejuni subsp. jejuni serotype O:2 (strain ATCC 700819 / NCTC 11168): mraY (Q9PI72; by sequence model)
- Campylobacter jejuni subsp. jejuni serotype O:23/36 (strain 81-176): mraY (A1VYF0; by sequence model)
- Campylobacter jejuni subsp. jejuni serotype O:6 (strain 81116 / NCTC 11828): mraY (A8FKM0; by sequence model)
- Campylobacter lari (strain RM2100 / D67 / ATCC BAA-1060): mraY (B9KEZ5; by sequence model)
- Carboxydothermus hydrogenoformans (strain ATCC BAA-161 / DSM 6008 / Z-2901): mraY (Q3AAE3; by sequence model)
- Caulobacter sp. (strain K31): mraY (B0T834; by sequence model)
- Caulobacter vibrioides (strain NA1000 / CB15N) (Caulobacter crescentus): mraY (B8H097; by sequence model)
- Cellvibrio japonicus (strain Ueda107) (Pseudomonas fluorescens subsp. cellulosa): mraY (B3PCM3; by sequence model)
- Cereibacter sphaeroides (strain ATCC 17023 / DSM 158 / JCM 6121 / CCUG 31486 / LMG 2827 / NBRC 12203 / NCIMB 8253 / ATH 2.4.1.) (Rhodobacter sphaeroides): mraY (Q3J4M8; by sequence model)
- Cereibacter sphaeroides (strain ATCC 17025 / ATH 2.4.3) (Rhodobacter sphaeroides): mraY (A4WQD0; by sequence model)
- Cereibacter sphaeroides (strain ATCC 17029 / ATH 2.4.9) (Rhodobacter sphaeroides): mraY (A3PHS2; by sequence model)
- Cereibacter sphaeroides (strain KD131 / KCTC 12085) (Rhodobacter sphaeroides): mraY (B9KNJ3; by sequence model)
- Chelativorans sp. (strain BNC1): mraY (Q11GS2; by sequence model)
- Chlamydia abortus (strain DSM 27085 / S26/3) (Chlamydophila abortus): mraY (Q5L520; by sequence model)
- Chlamydia caviae (strain ATCC VR-813 / DSM 19441 / 03DC25 / GPIC) (Chlamydophila caviae): mraY (Q821S0; by sequence model)
- Chlamydia felis (strain Fe/C-56) (Chlamydophila felis): mraY (Q255W8; by sequence model)
- Chlamydia muridarum (strain MoPn / Nigg): mraY (Q9PLG6; by sequence model)
- Chlamydia pneumoniae (Chlamydophila pneumoniae): mraY (Q9Z706; by sequence model)
- Chlamydia trachomatis serovar A (strain ATCC VR-571B / DSM 19440 / HAR-13): mraY (Q3KKT5; by sequence model)
- Chlamydia trachomatis serovar D (strain ATCC VR-885 / DSM 19411 / UW-3/Cx): mraY (O84762; by sequence model)
- Chlamydia trachomatis serovar L2 (strain ATCC VR-902B / DSM 19102 / 434/Bu): mraY (B0B8Y3; by sequence model)
- Chlamydia trachomatis serovar L2b (strain UCH-1/proctitis): mraY (B0BAL2; by sequence model)
- Chlorobaculum parvum (strain DSM 263 / NCIMB 8327) (Chlorobium vibrioforme subsp. thiosulfatophilum): mraY (B3QLW7; by sequence model)
- Chlorobaculum tepidum (strain ATCC 49652 / DSM 12025 / NBRC 103806 / TLS) (Chlorobium tepidum): mraY (Q8KGD1; by sequence model)
- Chlorobium chlorochromatii (strain CaD3): mraY (Q3ANV6; by sequence model)
- Chlorobium limicola (strain DSM 245 / NBRC 103803 / 6330): mraY (B3EIL1; by sequence model)
- Chlorobium luteolum (strain DSM 273 / BCRC 81028 / 2530) (Pelodictyon luteolum): mraY (Q3B126; by sequence model)
- Chlorobium phaeobacteroides (strain BS1): mraY (B3EQC1; by sequence model)
- Chlorobium phaeobacteroides (strain DSM 266 / SMG 266 / 2430): mraY (A1BJY1; by sequence model)
- Chlorobium phaeovibrioides (strain DSM 265 / 1930) (Prosthecochloris vibrioformis (strain DSM 265)): mraY (A4SH05; by sequence model)
- Chloroflexus aggregans (strain MD-66 / DSM 9485): mraY (B8G5X7; by sequence model)
- Chloroflexus aurantiacus (strain ATCC 29364 / DSM 637 / Y-400-fl): mraY (B9LKJ6; by sequence model)
- Chloroflexus aurantiacus (strain ATCC 29366 / DSM 635 / J-10-fl): mraY (A9WG76; by sequence model)
- Chloroherpeton thalassium (strain ATCC 35110 / GB-78): mraY (B3QWT4; by sequence model)
- Christiangramia forsetii (strain DSM 17595 / CGMCC 1.15422 / KT0803) (Gramella forsetii): mraY (A0M530; by sequence model)
- Chromobacterium violaceum (strain ATCC 12472 / DSM 30191 / JCM 1249 / CCUG 213 / NBRC 12614 / NCIMB 9131 / NCTC 9757 / MK): mraY (Q7NPZ6; by sequence model)
- Chromohalobacter israelensis (strain ATCC BAA-138 / DSM 3043 / CIP 106854 / NCIMB 13768 / 1H11) (Chromohalobacter salexigens): mraY (Q1QVG4; by sequence model)
- Citrifermentans bemidjiense (strain ATCC BAA-1014 / DSM 16622 / JCM 12645 / Bem) (Geobacter bemidjiensis): mraY (B5EBP8; by sequence model)
- Citrobacter koseri (strain ATCC BAA-895 / CDC 4225-83 / SGSC4696): mraY (A8ALK9; by sequence model)
- Clavibacter michiganensis subsp. michiganensis (strain NCPPB 382): mraY (A5CS54; by sequence model)
- Clavibacter sepedonicus (Clavibacter michiganensis subsp. sepedonicus): mraY (B0RIJ0; by sequence model)
- Clostridioides difficile (strain 630) (Peptoclostridium difficile): mraY (Q182Y8; by sequence model)
- Clostridium acetobutylicum (strain ATCC 824 / DSM 792 / JCM 1419 / IAM 19013 / LMG 5710 / NBRC 13948 / NRRL B-527 / VKM B-1787 / 2291 / W): mraY (Q97H86; by sequence model)
- Clostridium beijerinckii (strain ATCC 51743 / NCIMB 8052) (Clostridium acetobutylicum): mraY (A6LTS6; by sequence model)
- Clostridium botulinum (strain Alaska E43 / Type E3): mraY (B2V4V5; by sequence model)
- Clostridium botulinum (strain Eklund 17B / Type B): mraY (B2TS25; by sequence model)
- Clostridium kluyveri (strain ATCC 8527 / DSM 555 / NBRC 12016 / NCIMB 10680 / K1): mraY (A5N7E7; by sequence model)
- Clostridium kluyveri (strain NBRC 12016): mraY (B9E0W0; by sequence model)
- Clostridium novyi (strain NT): mraY (A0Q060; by sequence model)
- Clostridium perfringens (strain 13 / Type A): mraY (Q8XJA1; by sequence model)
- Clostridium perfringens (strain ATCC 13124 / DSM 756 / JCM 1290 / NCIMB 6125 / NCTC 8237 / Type A): mraY (Q0TP97; by sequence model)
- Clostridium perfringens (strain SM101 / Type A): mraY (Q0SRW4; by sequence model)
- Clostridium tetani (strain Massachusetts / E88): mraY (Q894B9; by sequence model)
- Colwellia psychrerythraea (strain 34H / ATCC BAA-681) (Vibrio psychroerythus): mraY (Q47VQ6; by sequence model)
- Corynebacterium aurimucosum (strain ATCC 700975 / DSM 44827 / CIP 107346 / CN-1) (Corynebacterium nigricans): mraY (C3PHF9; by sequence model)
- Corynebacterium diphtheriae (strain ATCC 700971 / NCTC 13129 / Biotype gravis): mraY (Q6NGC5; by sequence model)
- Corynebacterium efficiens (strain DSM 44549 / YS-314 / AJ 12310 / JCM 11189 / NBRC 100395): mraY (Q8FNT7; by sequence model)
- Corynebacterium glutamicum (strain ATCC 13032 / DSM 20300 / JCM 1318 / BCRC 11384 / CCUG 27702 / LMG 3730 / NBRC 12168 / NCIMB 10025 / NRRL B-2784 / 534): mraY (Q8NNN2; by sequence model)
- Corynebacterium glutamicum (strain R): mraY (A4QFM6; by sequence model)
- Corynebacterium jeikeium (strain K411): mraY (Q4JW98; by sequence model)
- Corynebacterium kroppenstedtii (strain DSM 44385 / JCM 11950 / CIP 105744 / CCUG 35717): mraY (C4LI47; by sequence model)
- Corynebacterium urealyticum (strain ATCC 43042 / DSM 7109): mraY (B1VHC7; by sequence model)
- Coxiella burnetii (strain CbuG_Q212) (Coxiella burnetii (strain Q212)): mraY (B6J2Q9; by sequence model)
- Coxiella burnetii (strain CbuK_Q154) (Coxiella burnetii (strain Q154)): mraY (B6J5K9; by sequence model)
- Coxiella burnetii (strain Dugway 5J108-111): mraY (A9KES2; by sequence model)
- Coxiella burnetii (strain RSA 331 / Henzerling II): mraY (A9NA35; by sequence model)
- Coxiella burnetii (strain RSA 493 / Nine Mile phase I): mraY (Q83F26; by sequence model)
- Cronobacter sakazakii (strain ATCC BAA-894) (Enterobacter sakazakii): mraY (A7MIF2; by sequence model)
- Cupriavidus metallidurans (strain ATCC 43123 / DSM 2839 / NBRC 102507 / CH34) (Ralstonia metallidurans): mraY (Q1LIM3; by sequence model)
- Cupriavidus necator (strain ATCC 17699 / DSM 428 / KCTC 22496 / NCIMB 10442 / H16 / Stanier 337) (Ralstonia eutropha): mraY (Q0K6M1; by sequence model)
- Cupriavidus pinatubonensis (strain JMP 134 / LMG 1197) (Cupriavidus necator (strain JMP 134)): mraY (Q46WZ1; by sequence model)
- Cupriavidus taiwanensis (strain DSM 17343 / BCRC 17206 / CCUG 44338 / CIP 107171 / LMG 19424 / R1) (Ralstonia taiwanensis (strain LMG 19424)): mraY (B3R6W2; by sequence model)
- Cutibacterium acnes (strain DSM 16379 / KPA171202) (Propionibacterium acnes): mraY (Q6A9Q5; by sequence model)
- Cytophaga hutchinsonii (strain ATCC 33406 / DSM 1761 / CIP 103989 / NBRC 15051 / NCIMB 9469 / D465): mraY (Q11RH2; by sequence model)
- Dechloromonas aromatica (strain RCB): mraY (Q47AA1; by sequence model)
- Deinococcus deserti (strain DSM 17065 / CIP 109153 / LMG 22923 / VCD115): mraY (C1CW54; by sequence model)
- Deinococcus radiodurans (strain ATCC 13939 / DSM 20539 / JCM 16871 / CCUG 27074 / LMG 4051 / NBRC 15346 / NCIMB 9279 / VKM B-1422 / R1): mraY (Q9RTD0; by sequence model)
- Delftia acidovorans (strain DSM 14801 / SPH-1): mraY (A9BUK3; by sequence model)
- Desulfatibacillum aliphaticivorans: mraY (B8FBS1; by sequence model)
- Desulfitobacterium hafniense (strain DSM 10664 / DCB-2): mraY (B8FT59; by sequence model)
- Desulfitobacterium hafniense (strain Y51): mraY (Q24TE3; by sequence model)
- Desulforamulus reducens (strain ATCC BAA-1160 / DSM 100696 / MI-1) (Desulfotomaculum reducens): mraY (A4J2A8; by sequence model)
- Desulforapulum autotrophicum (strain ATCC 43914 / DSM 3382 / VKM B-1955 / HRM2) (Desulfobacterium autotrophicum): mraY (C0Q8P0; by sequence model)
- Desulforudis audaxviator (strain MP104C): mraY (B1I4C7; by sequence model)
- Desulfosudis oleivorans (strain DSM 6200 / JCM 39069 / Hxd3) (Desulfococcus oleovorans): mraY (A8ZXW6; by sequence model)
- Desulfotalea psychrophila (strain LSv54 / DSM 12343): mraY (Q6AJ51; by sequence model)
- Desulfovibrio desulfuricans (strain ATCC 27774 / DSM 6949 / MB): mraY (B8IZT8; by sequence model)
- Dichelobacter nodosus (strain VCS1703A): mraY (A5EY06; by sequence model)
- Dictyoglomus thermophilum (strain ATCC 35947 / DSM 3960 / H-6-12): mraY (B5YEL6; by sequence model)
- Dictyoglomus turgidum (strain DSM 6724 / Z-1310): mraY (B8E328; by sequence model)
- Dinoroseobacter shibae (strain DSM 16493 / NCIMB 14021 / DFL 12): mraY (A8LSB0; by sequence model)
- Ectopseudomonas mendocina (strain ymp) (Pseudomonas mendocina): mraY (A4XQS1; by sequence model)
- Edwardsiella ictaluri (strain 93-146): mraY (C5B9F3; by sequence model)
- Endomicrobium trichonymphae: mraY (B1GZI2; by sequence model)
- Enterobacter sp. (strain 638): mraY (A4W6J0; by sequence model)
- Erwinia tasmaniensis (strain DSM 17950 / CFBP 7177 / CIP 109463 / NCPPB 4357 / Et1/99): mraY (B2VD87; by sequence model)
- Erythrobacter litoralis (strain HTCC2594): mraY (Q2NCZ3; by sequence model)
- Escherichia coli (strain 55989 / EAEC): mraY (B7LFV7; by sequence model)
- Escherichia coli (strain ATCC 8739 / DSM 1576 / NBRC 3972 / NCIMB 8545 / WDCM 00012 / Crooks): mraY (B1IR91; by sequence model)
- Escherichia coli (strain K12 / DH10B): mraY (B1XC64; by sequence model)
- Escherichia coli (strain K12 / MC4100 / BW2952): mraY (C4ZRI2; by sequence model)
- Escherichia coli (strain K12): mraY (P0A6W3; curator inference; PMID:1846850, PMID:215212)
- Escherichia coli (strain SE11): mraY (B6HZ64; by sequence model)
- Escherichia coli (strain SMS-3-5 / SECEC): mraY (B1LG24; by sequence model)
- Escherichia coli (strain UTI89 / UPEC): mraY (Q1RGA8; by sequence model)
- Escherichia coli O127:H6 (strain E2348/69 / EPEC): mraY (B7UID7; by sequence model)
- Escherichia coli O139:H28 (strain E24377A / ETEC): mraY (A7ZHH8; by sequence model)
- Escherichia coli O157:H7: mraY (P64258; by sequence model)
- Escherichia coli O157:H7 (strain EC4115 / EHEC): mraY (B5YZC3; by sequence model)
- Escherichia coli O17:K52:H18 (strain UMN026 / ExPEC): mraY (B7N7W0; by sequence model)
- Escherichia coli O1:K1 / APEC: mraY (A1A7D2; by sequence model)
- Escherichia coli O45:K1 (strain S88 / ExPEC): mraY (B7MAL0; by sequence model)
- Escherichia coli O6:H1 (strain CFT073 / ATCC 700928 / UPEC): mraY (P64257; by sequence model)
- Escherichia coli O6:K15:H31 (strain 536 / UPEC): mraY (Q0TLQ2; by sequence model)
- Escherichia coli O7:K1 (strain IAI39 / ExPEC): mraY (B7NHJ3; by sequence model)
- Escherichia coli O8 (strain IAI1): mraY (B7M130; by sequence model)
- Escherichia coli O81 (strain ED1a): mraY (B7MNU6; by sequence model)
- Escherichia coli O9:H4 (strain HS): mraY (A7ZW39; by sequence model)
- Escherichia fergusonii (strain ATCC 35469 / DSM 13698 / CCUG 18766 / IAM 14443 / JCM 21226 / LMG 7866 / NBRC 102419 / NCTC 12128 / CDC 0568-73): mraY (B7LWF0; by sequence model)
- Fervidobacterium nodosum (strain ATCC 35602 / DSM 5306 / Rt17-B1): mraY (A7HK75; by sequence model)
- Flavobacterium johnsoniae (strain ATCC 17061 / DSM 2064 / JCM 8514 / BCRC 14874 / CCUG 350202 / NBRC 14942 / NCIMB 11054 / UW101) (Cytophaga johnsonae): mraY (A5FIY0; by sequence model)
- Flavobacterium psychrophilum (strain ATCC 49511 / DSM 21280 / CIP 103535 / JIP02/86): mraY (A6H198; by sequence model)
- Francisella philomiragia subsp. philomiragia (strain ATCC 25017 / CCUG 19701 / FSC 153 / O#319-036): mraY (B0TZ73; by sequence model)
- Francisella tularensis subsp. holarctica (strain FTNF002-00 / FTA): mraY (A7NDX5; by sequence model)
- Francisella tularensis subsp. holarctica (strain LVS): mraY (Q2A1Z8; by sequence model)
- Francisella tularensis subsp. holarctica (strain OSU18): mraY (Q0BKM7; by sequence model)
- Francisella tularensis subsp. mediasiatica (strain FSC147): mraY (B2SDR9; by sequence model)
- Francisella tularensis subsp. novicida (strain ATCC 15482 / CCUG 33449 / U112): mraY (A0Q5C1; by sequence model)
- Francisella tularensis subsp. tularensis (strain FSC 198): mraY (Q14J06; by sequence model)
- Francisella tularensis subsp. tularensis (strain SCHU S4 / Schu 4): mraY (Q5NHK4; by sequence model)
- Francisella tularensis subsp. tularensis (strain WY96-3418): mraY (A4IZH0; by sequence model)
- Frankia alni (strain DSM 45986 / CECT 9034 / ACN14a): mraY (Q0RNP4; by sequence model)
- Frankia casuarinae (strain DSM 45818 / CECT 9043 / HFP020203 / CcI3): mraY (Q2JD53; by sequence model)
- Fusobacterium nucleatum subsp. nucleatum (strain ATCC 25586 / DSM 15643 / BCRC 10681 / CIP 101130 / JCM 8532 / KCTC 2640 / LMG 13131 / VPI 4355): mraY (Q8RDQ0; by sequence model)
- Gemmatimonas aurantiaca (strain DSM 14586 / JCM 11422 / NBRC 100505 / T-27): mraY (C1A8A7; by sequence model)
- Geobacillus kaustophilus (strain HTA426): mraY (Q5L0X8; by sequence model)
- Geobacillus sp. (strain WCH70): mraY (C5D8M1; by sequence model)
- Geobacillus thermodenitrificans (strain NG80-2): mraY (A4IM06; by sequence model)
- Geobacter metallireducens (strain ATCC 53774 / DSM 7210 / GS-15): mraY (Q39YM2; by sequence model)
- Geobacter sp. (strain M21): mraY (C6DZK3; by sequence model)
- Geobacter sulfurreducens (strain ATCC 51573 / DSM 12127 / PCA): mraY (Q748D3; by sequence model)
- Gillisella ampelina (strain ATCC BAA-846 / DSM 112012 / S4) (Agrobacterium vitis): mraY (B9JY57; by sequence model)
- Glaesserella parasuis serovar 5 (strain SH0165) (Haemophilus parasuis): mraY (B8F3B3; by sequence model)
- Gloeobacter violaceus (strain ATCC 29082 / PCC 7421): mraY (Q7NEY9; by sequence model)
- Gloeothece citriformis (strain PCC 7424) (Cyanothece sp. (strain PCC 7424)): mraY (B7KDB2; by sequence model)
- Gluconacetobacter diazotrophicus (strain ATCC 49037 / DSM 5601 / CCUG 37298 / CIP 103539 / LMG 7603 / PAl5): mraY (A9H0I1; by sequence model)
- Gluconobacter oxydans (strain 621H) (Gluconobacter suboxydans): mraY (Q5FUJ8; by sequence model)
- Granulibacter bethesdensis (strain ATCC BAA-1260 / CGDNIH1): mraY (Q0BV22; by sequence model)
- Haemophilus ducreyi (strain 35000HP / ATCC 700724): mraY (Q7VP57; by sequence model)
- Haemophilus influenzae (strain 86-028NP): mraY (Q4QLG1; by sequence model)
- Haemophilus influenzae (strain ATCC 51907 / DSM 11121 / KW20 / Rd): mraY (P45062; by sequence model)
- Haemophilus influenzae (strain PittEE): mraY (A5UCX1; by sequence model)
- Haemophilus influenzae (strain PittGG): mraY (A5UIQ9; by sequence model)
- Hahella chejuensis (strain KCTC 2396): mraY (Q2S9Y9; by sequence model)
- Halalkalibacterium halodurans (strain ATCC BAA-125 / DSM 18197 / FERM 7344 / JCM 9153 / C-125) (Bacillus halodurans): mraY (Q9K9S6; by sequence model)
- Halorhodospira halophila (strain DSM 244 / SL1) (Ectothiorhodospira halophila (strain DSM 244 / SL1)): mraY (A1WYU6; by sequence model)
- Helicobacter acinonychis (strain Sheeba): mraY (Q17XN0; by sequence model)
- Helicobacter hepaticus (strain ATCC 51449 / 3B1): mraY (Q7VGZ9; by sequence model)
- Helicobacter pylori (strain ATCC 700392 / 26695) (Campylobacter pylori): mraY (O25235; by sequence model)
- Helicobacter pylori (strain HPAG1): mraY (Q1CU36; by sequence model)
- Helicobacter pylori (strain J99 / ATCC 700824) (Campylobacter pylori J99): mraY (Q9ZLY1; by sequence model)
- Helicobacter pylori (strain P12): mraY (B6JL77; by sequence model)
- Helicobacter pylori (strain Shi470): mraY (B2UTZ3; by sequence model)
- Heliobacterium modesticaldum (strain ATCC 51547 / Ice1): mraY (B0TGB7; by sequence model)
- Herminiimonas arsenicoxydans: mraY (A4G8U1; by sequence model)
- Histophilus somni (strain 129Pt) (Haemophilus somnus): mraY (Q0I1D6; by sequence model)
- Histophilus somni (strain 2336) (Haemophilus somnus): mraY (B0US64; by sequence model)
- Hydrogenobaculum sp. (strain Y04AAS1): mraY (B4U9Q9; by sequence model)
- Hydrogenovibrio crunogenus (strain DSM 25203 / XCL-2) (Thiomicrospira crunogena): mraY (Q31I62; by sequence model)
- Hyphomonas neptunium (strain ATCC 15444): mraY (Q0BXT9; by sequence model)
- Idiomarina loihiensis (strain ATCC BAA-735 / DSM 15497 / L2-TR): mraY (Q5R0M4; by sequence model)
- Jannaschia sp. (strain CCS1): mraY (Q28NN1; by sequence model)
- Janthinobacterium sp. (strain Marseille) (Minibacterium massiliensis): mraY (A6T2G1; by sequence model)
- Kineococcus radiotolerans (strain ATCC BAA-149 / DSM 14245 / SRS30216): mraY (A6WCX7; by sequence model)

Enzyme classification: EC 2.7.8.13, phospho-N-acetylmuramoyl-pentapeptide-transferase
Gene Ontology function: GO:0051992 UDP-N-acetylmuramoyl-L-alanyl-D-glutamyl-meso-2,6-diaminopimelyl-D-alanyl-D-alanine:undecaprenyl-phosphate transferase activity
Cross-references: EcoCyc PHOSNACMURPENTATRANS-RXN; MetaCyc PHOSNACMURPENTATRANS-RXN; KEGG R05630
Rhea entry RHEA:28386. (part 1 of 2)
